MNXR153752: 10-methyl-trans-undec-2-enoyl-ACP NAD oxidoreductase A-specific

Reaction: 10-methyl-trans-undec-2-enoyl-ACP + NADPH = 10-methyl-undecanoyl-ACP + NADP(+)
Not balanced or not checked.
Compounds:
- 10-methyl-trans-undec-2-enoyl-ACP (MNXM1091491; biggM:10mtu2eACP)
- NADPH (MNXM738702; chebi:57783), C21H26N7O17P3, charge -4, SMILES NC(=O)C1=CN([C@@H]2O[C@H](COP(=O)([O-])OP(=O)([O-])OC[C@H]3O[C@@H](N4C=NC5=C4N=CN=C5N)[C@H](OP(=O)([O-])[O-])[C@@H]3O)[C@@H](O)[C@H]2O)C=CC1
- 10-methyl-undecanoyl-ACP (MNXM1091492; biggM:10muACP)
- NADP(+) (MNXM5; chebi:58349), C21H25N7O17P3, charge -3, SMILES NC(=O)C1=CC=C[N+]([C@@H]2O[C@H](COP(=O)([O-])OP(=O)([O-])OC[C@H]3O[C@@H](N4C=NC5=C4N=CN=C5N)[C@H](OP(=O)([O-])[O-])[C@@H]3O)[C@@H](O)[C@H]2O)=C1

The same reaction in each source database:
- BiGG 10MTU2A (10-methyl-trans-undec-2-enoyl-ACP NAD oxidoreductase A-specific): Nicotinamide adenine dinucleotide phosphate + 10-methyl-undecanoyl-ACP = H+ + Nicotinamide adenine dinucleotide phosphate - reduced + 10-methyl-trans-undec-2-enoyl-ACP
